Network: EREG-EGFR-RAS-ERK signaling pathway
KEGG network element N00277, Homo sapiens
Type: Reference

[Definition]
EREG -> EGFR -> GRB2 -> SOS -> RAS -> RAF -> MEK -> ERK

[Steps]
1. EREG activates EGFR.
2. EGFR activates GRB2.
3. GRB2 activates SOS (SOS1, SOS2).
4. SOS activates RAS (HRAS, KRAS, NRAS).
5. RAS activates RAF (ARAF, BRAF, RAF1).
6. RAF activates MEK (MAP2K1, MAP2K2).
7. MEK activates ERK (MAPK1, MAPK3).

[Genes]
* EREG; epiregulin (GeneID 2069)
* EGFR; epidermal growth factor receptor (GeneID 1956)
* GRB2; growth factor receptor bound protein 2 (GeneID 2885)
* SOS1; SOS Ras/Rac guanine nucleotide exchange factor 1 (GeneID 6654)
* SOS2; SOS Ras/Rho guanine nucleotide exchange factor 2 (GeneID 6655)
* HRAS; HRas proto-oncogene, GTPase (GeneID 3265)
* KRAS; KRAS proto-oncogene, GTPase (GeneID 3845)
* NRAS; NRAS proto-oncogene, GTPase (GeneID 4893)
* ARAF; A-Raf proto-oncogene, serine/threonine kinase (GeneID 369)
* BRAF; B-Raf proto-oncogene, serine/threonine kinase (GeneID 673)
* RAF1; Raf-1 proto-oncogene, serine/threonine kinase (GeneID 5894)
* MAP2K1; mitogen-activated protein kinase kinase 1 (GeneID 5604)
* MAP2K2; mitogen-activated protein kinase kinase 2 (GeneID 5605)
* MAPK1; mitogen-activated protein kinase 1 (GeneID 5594)
* MAPK3; mitogen-activated protein kinase 3 (GeneID 5595)

[Network maps]
* Colorectal cancer (nt06260)
* ERK signaling (cancer) (nt06210)

[Pathways]
* MAPK signaling pathway (hsa04010)

[References]
* Marmor MD et al. Signal transduction and oncogenesis by ErbB/HER receptors. Int J Radiat Oncol Biol Phys 58:903-13 (2004) doi:10.1016/j.ijrobp.2003.06.002
* Yarden Y and Sliwkowski MX. Untangling the ErbB signalling network. Nat Rev Mol Cell Biol 2:127-37 (2001) doi:10.1038/35052073
* Scaltriti M and Baselga J. The epidermal growth factor receptor pathway: a model for targeted therapy. Clin Cancer Res 12:5268-72 (2006) doi:10.1158/1078-0432.CCR-05-1554
